Ortholog: protein transport protein HofQ
KEGG ortholog K02507
Symbol: hofQ

Functional classification:
  KEGG Orthology (KO) > Brite Hierarchies > Protein families: signaling and cellular processes > Secretion system
  Secretion system > Type II secretion system > Type IVa pilus homolog protein

Genes in model organisms:
  Escherichia coli K-12 MG1655: hofQ

Cross-references:
  COG: COG1450
